Pathway figure: Autophagy pathway in plants
Paper: Autophagy and Its Regulators in Response to Stress in Plants. Wanlong Su, et al. Int J Mol Sci. 2020 Dec;21(23):8889. PMC7727659, Figure 3
Candidate Homo sapiens genes, from OCR of the figure and alias matching: ATM, NBR1, ERN1, UBAC2, TRAF1, TRAF2, TRAF3, TRAF5, TRAF6, TRAF4, TRAF7, RORC, ATG3, ATG7, ULK1, PIK3R4, ATG13, ATG12

Caption: Autophagy pathway in plants. (a) Transcription factors involved in the regulation of autophagy in response to stress conditions; (b) the selective autophagy receptors interact with ATG8 and specific cargos; (c) the formation process of autophagosomes and the interaction proteins of ATGs. ATI1/2/3: ATG8 interacting protein1/2/3; BES1: BRI1-EMS suppressor 1; DSK2: domain suppressor of kar 2; UBAC2: ubiquitin-associated protein 2; NBR1: neighbor of BRCA1; TSPO: tryptophan-rich sensory protein or peripheral-type benzodiazepine receptor; TRAF: tumor necrosis factor receptor-associated factor; GAPC: cytosolic glyceraldehyde-3-phosphate dehydrogenase.
